Relations of Homo sapiens SLC27A3 in Comparative Toxicogenomics Database, through Pathway Commons
Pathway Commons computed the links between genes from records about chemicals. Many just mean that two genes share a chemical or a treatment in the cited papers.

SLC27A3 has its expression controlled by INS [PMID 28628672]; PPARA [PMID 19710929].
SLC27A3 is affected by 2,3,7,8-tetrachlorodibenzodioxine [PMID 19692669, 32109520]; 3,3',4,4',5-pentachlorobiphenyl [PMID 19692669]; 3-isobutyl-1-methyl-7H-xanthine [PMID 28628672]; 4,4'-sulfonyldiphenol [PMID 28628672, 31945527, 34186270]; Aflatoxin B2 alpha [PMID 30157460]; Bisphenol B [PMID 34186270]; Enterolactone [PMID 19167446]; FR900359 [PMID 37730182]; S-(1,2-dichlorovinyl)-L-cysteine [PMID 35811015]; acrylamide [PMID 32763439]; aflatoxin B1 [PMID 20106945]; aristolochic acid A [PMID 33212167]; benzo[a]pyrene [PMID 22228805, 27901495, 32234424]; bisphenol A [PMID 28628672]; bisphenol F [PMID 34186270]; cannabidiol [PMID 33244087]; cisplatin [PMID 27392435]; copper(II) sulfate [PMID 19549813]; coumestrol [PMID 19167446]; cyclosporin A [PMID 20106945, 27989131]; dexamethasone [PMID 25047013, 28628672]; diazinon [PMID 22964155]; doxorubicin [PMID 29803840]; indometacin [PMID 28628672]; lipopolysaccharide [PMID 35811015].
SLC27A3 is affected by nickel atom [PMID 25583101]; paracetamol [PMID 22230336]; paraquat [PMID 34097952]; phenobarbital [PMID 19159669]; pirinixic acid [PMID 19710929]; rifampicin [PMID 27199754]; temozolomide [PMID 31758290]; trichostatin A [PMID 26705709]; triclosan [PMID 30510588]; urethane [PMID 28818685]; valproic acid [PMID 23179753, 24383497, 25064622, 25979313, 29154799]; vorinostat [PMID 27188386].